Stressor binding PPAR isoforms leads to Disrupted PPAR isoform nuclear signaling
Key event relationship 3220, AOP-Wiki
Upstream event: Stressor binding PPAR isoforms
Downstream event: Disrupted PPAR isoform nuclear signaling

Taxa (evidence): Vertebrates (high)
Life stages: Embryo (moderate), Juvenile (high), Adult, reproductively mature (high)
Sex: Male (high), Female (moderate)

Part of:
- Xenobiotic binding to peroxisome proliferator-activated receptors (PPARs) causes dysregulation of lipid metabolism leading to liver steatosis (AOP 529)

Description:
Both natural and synthetic ligands can interact with all 3 main PPAR isoforms (α, β/δ, γ) with unsaturated fatty acids and other lipid-derived molecules being the primary natural ligands the PPAR isoforms (Ferré 2004). Numerous studies have shown the ability of synthetic ligands to bind the ligand binding domains of the PPAR isoforms (Ferré 2004; Grygiel-Górniak 2014). This Key Event Relationship describes the binding of stressor ligands to the PPAR isoforms with either agonist or antagonist interactions which then disrupts downstream PPAR isoform nuclear signaling. The ligands that bind the PPAR isoforms either agonistically or antagonistically can disrupt proper PPAR activity and nuclear signaling for the either expression or repression of target genes.

Weight of evidence:
.

Biological plausibility:
Natural and synthetic ligands can interact with all 3 main PPAR isoforms (α, β/δ, γ) with unsaturated fatty acids and other lipid-derived molecules being the primary natural ligands the PPAR isoforms (Ferré 2004). Following binding with an activating ligand, PPAR isoforms heterodimerize with the retinoid X receptor (RXR) with this complex then recognizing the peroxisome proliferator response elements (PPRE) of the PPAR isoform target genes and promoting gene expression (Capelli et al. 2016). Therefore, ligands that act either agonistically or antagonistically beyond or more persistently than the normal biological range can disrupt proper nuclear signaling and subsequent gene expression.

Empirical evidence:
Synthetic ligands can be PPAR isoform specific whereas others, like bezafibrate, can bind and activate all 3 main PPAR isoforms (Grygiel-Górniak 2014). Specifically, the prototypical stressor, PFOS, has been shown to bind the three PPAR isoforms with varying degrees of affinity through in vitro ligand binding assays (Vanden Heuvel et al. 2006; Takacs and Abbot 2007; Wolf et al. 2008; Behr et al. 2020; Evans et al. 2022; Sun et al. 2023) as well as through computational binding/docking analyses (Li et al. 2018; Yi et al. 2019; Almedia et al. 2021; Garoche et al. 2021; Khazee et al. 2021; Huang et al. 2022; Wang et al. 2022a, Wang et al. 2022b; Kowalska et al. 2023).
Results from activity assays, nuclear signaling assays, and transcriptomic analyses using PPAR isoform agonist and antagonist have demonstrate that PPAR ligands directly affect PPAR activity, nuclear signaling, and the transcription of PPAR mediated target genes (Kojo et al. 2003; Behr et al. 2020; Gao et al. 2020; Evans et al. 2022; Murase et al. 2023; Ardenkjær-Skinnerup et al. 2024). Moreover, studies have demonstrated that exposure to the prototypical stressor, PFOS, can have a direct effect on the transcriptional expression of the PPAR isoforms in vertebrates (Lee et al. 2020; Beale et al. 2022) with these studies showing expression changes occurring primarily in the PPARα and PPARγ isoforms.
Beyond the direct effects of stressor ligands on PPAR isoforms, activation of one PPAR isoform can have effects on the expression of other PPAR isoforms. For example, agonism of PPARβ/δ can cause reduced expression of PPARα and PPARγ isoforms (Shi et al. 2002; Kim et al. 2020; Kim et al. 2023), and certain coregulators can have effects (sometimes opposite) on different PPAR isoforms (Tahri-Joutey et al. 2021). Finally, omics studies have shown that agonist and antagonist of PPAR isoforms alter PPAR signaling transcripts (Louisse et al. 2020; Heintz et al. 2024). Overall, this evidence displays that disruption of PPAR isoforms via stressor chemicals can affect other PPAR isoforms and impact PPAR nuclear signaling.

Uncertainties and inconsistencies:
While the PPAR molecular structure and function among vertebrates is largely conserved (Gust et al 2020), species to species variation does exist in structure and specific function; and therefore, it is important to exercise care when looking to extrapolate across species. The binding affinity of certain ligands and the magnintude of response in PPAR nuclear signaling may differ from species to species due to variations in PPAR molecular structure.

Response-response relationship:
Unknown.

Time scale:
Rapid Molecular Interactions.

Feedback loops:
As PPAR signaling is essential for maintaining energy homeostasis, there is a complex network of feedforward/feedback loops influencing PPAR nuclear signaling via ligands, products, and the PPAR isoforms acting on each other. Due to extensive detail needed to properly describe all potential feedforward/feedback loops that could influence this KER, the authors direct readers to reviews by Ament et al. (2012) and Lamichane et al. (2018).

Taxonomic applicability:
The conservation of PPAR molecular structure and function among vertebrates (Gust et al 2020) indicates this key event is likely to be conserved among this broad phylogenetic group. Furthermore, PPAR isoforms play a crucial role in lipid metabolism across representative vertebrate species. However, given that species to species variation does exist in structure and specific function, it is important to exercise care when looking to extrapolate across species.

References:
Almeida, N.M., Eken, Y. and Wilson, A.K., 2021. Binding of per-and polyfluoro-alkyl substances to peroxisome proliferator-activated receptor gamma. ACS omega, 6(23), pp.15103-15114.
Ament, Z., Masoodi, M. and Griffin, J.L., 2012. Applications of metabolomics for understanding the action of peroxisome proliferator-activated receptors (PPARs) in diabetes, obesity and cancer. Genome Medicine, 4, pp.1-12.
Ardenkjær-Skinnerup, J., Nissen, A.C.V.E., Nikolov, N.G., Hadrup, N., Ravn-Haren, G., Wedebye, E.B. and Vogel, U., 2024. Orthogonal assay and QSAR modelling of Tox21 PPARγ antagonist in vitro high-throughput screening assay. Environmental Toxicology and Pharmacology, 105, p.104347.
Beale, D.J., Sinclair, G., Shah, R., Paten, A., Kumar, A., Long, S.M., Vardy, S. and Jones, O.A., 2022. A review of omics-based PFAS exposure studies reveals common biochemical response pathways. Science of The Total Environment, p.157255.
Behr, A.C., Plinsch, C., Braeuning, A. and Buhrke, T., 2020. Activation of human nuclear receptors by perfluoroalkylated substances (PFAS). Toxicology in Vitro, 62, p.104700.
Capelli, D., Cerchia, C., Montanari, R., Loiodice, F., Tortorella, P., Laghezza, A., Cervoni, L., Pochetti, G. and Lavecchia, A., 2016. Structural basis for PPAR partial or full activation revealed by a novel ligand binding mode. Scientific reports, 6(1), p.34792.
Evans, N., Conley, J.M., Cardon, M., Hartig, P., Medlock-Kakaley, E. and Gray Jr, L.E., 2022. In vitro activity of a panel of per-and polyfluoroalkyl substances (PFAS), fatty acids, and pharmaceuticals in peroxisome proliferator-activated receptor (PPAR) alpha, PPAR gamma, and estrogen receptor assays. Toxicology and Applied Pharmacology, 449, p.116136.
Ferré, P., 2004. The biology of peroxisome proliferator-activated receptors: relationship with lipid metabolism and insulin sensitivity. Diabetes, 53(suppl_1), pp.S43-S50.
Gao, P., Wang, L., Yang, N., Wen, J., Zhao, M., Su, G., Zhang, J. and Weng, D., 2020. Peroxisome proliferator-activated receptor gamma (PPARγ) activation and metabolism disturbance induced by bisphenol A and its replacement analog bisphenol S using in vitro macrophages and in vivo mouse models. Environment international, 134, p.105328.
Garoche, C., Boulahtouf, A., Grimaldi, M., Chiavarina, B., Toporova, L., den Broeder, M.J., Legler, J., Bourguet, W. and Balaguer, P., 2021. Interspecies Differences in Activation of Peroxisome Proliferator-Activated Receptor γ by Pharmaceutical and Environmental Chemicals. Environmental Science & Technology, 55(24), pp.16489-16501.
Beale, D.J., Sinclair, G., Shah, R., Paten, A., Kumar, A., Long, S.M., Vardy, S. and Jones, O.A., 2022. A review of omics-based PFAS exposure studies reveals common biochemical response pathways. Science of The Total Environment, p.157255.
Grygiel-Górniak, B., 2014. Peroxisome proliferator-activated receptors and their ligands: nutritional and clinical implications-a review. Nutrition journal, 13, pp.1-10.
Gust, K.A., Ji, Q., Luo, X., 2020. Example of Adverse Outcome Pathway Concept Enabling Genome-to-Phenome Discovery in Toxicology. Integr. Comp. Biol. 60, 375-384.
Heintz, M.M., Klaren, W.D., East, A.W., Haws, L.C., McGreal, S.R., Campbell, R.R. and Thompson, C.M., 2024. Comparison of transcriptomic profiles between HFPO-DA and prototypical PPARα, PPARγ, and cytotoxic agents in mouse, rat, and pooled human hepatocytes. Toxicological Sciences, p.kfae044.
Huang, J., Wang, Q., Liu, S., Lai, H. and Tu, W., 2022. Comparative chronic toxicities of PFOS and its novel alternatives on the immune system associated with intestinal microbiota dysbiosis in adult zebrafish. Journal of Hazardous Materials, 425, p.127950.
Khazaee, M., Christie, E., Cheng, W., Michalsen, M., Field, J. and Ng, C., 2021. Perfluoroalkyl acid binding with peroxisome proliferator-activated receptors α, γ, and δ, and fatty acid binding proteins by equilibrium dialysis with a comparison of methods. Toxics, 9(3), p.45.
Kim, D.H., Kim, D.H., Heck, B.E., Shaffer, M., Yoo, K.H. and Hur, J., 2020. PPAR-δ agonist affects adipo-chondrogenic differentiation of human mesenchymal stem cells through the expression of PPAR-γ. Regenerative Therapy, 15, pp.103-111.
Kim, I.S., Silwal, P. and Jo, E.K., 2023. Peroxisome proliferator-activated receptor-targeted therapies: challenges upon infectious diseases. Cells, 12(4), p.650.
Kojo, H., Fukagawa, M., Tajima, K., Suzuki, A., Fujimura, T., Aramori, I., Hayashi, K.I. and Nishimura, S., 2003. Evaluation of human peroxisome proliferator-activated receptor (PPAR) subtype selectivity of a variety of anti-inflammatory drugs based on a novel assay for PPARδ (β). Journal of pharmacological sciences, 93(3), pp.347-355.
Kowalska, D., Sosnowska, A., Bulawska, N., Stępnik, M., Besselink, H., Behnisch, P. and Puzyn, T., 2023. How the Structure of Per-and Polyfluoroalkyl Substances (PFAS) Influences Their Binding Potency to the Peroxisome Proliferator-Activated and Thyroid Hormone Receptors—An In Silico Screening Study. Molecules, 28(2), p.479.
Lamichane, S., Dahal Lamichane, B. and Kwon, S.M., 2018. Pivotal roles of peroxisome proliferator-activated receptors (PPARs) and their signal cascade for cellular and whole-body energy homeostasis. International journal of molecular sciences, 19(4), p.949.
Lee, J.W., Choi, K., Park, K., Seong, C., Do Yu, S. and Kim, P., 2020. Adverse effects of perfluoroalkyl acids on fish and other aquatic organisms: A review. Science of the Total Environment, 707, p.135334.
Li, C.H., Ren, X.M., Ruan, T., Cao, L.Y., Xin, Y., Guo, L.H. and Jiang, G., 2018. Chlorinated polyfluorinated ether sulfonates exhibit higher activity toward peroxisome proliferator-activated receptors signaling pathways than perfluorooctanesulfonate. Environmental science & technology, 52(5), pp.3232-3239.
Li, Y., Liu, X., Niu, L. and Li, Q., 2017. Proteomics analysis reveals an important role for the PPAR signaling pathway in DBDCT-induced hepatotoxicity mechanisms. Molecules, 22(7), p.1113.
Louisse, J., Rijkers, D., Stoopen, G., Janssen, A., Staats, M., Hoogenboom, R., Kersten, S. and Peijnenburg, A., 2020. Perfluorooctanoic acid (PFOA), perfluorooctane sulfonic acid (PFOS), and perfluorononanoic acid (PFNA) increase triglyceride levels and decrease cholesterogenic gene expression in human HepaRG liver cells. Archives of toxicology, 94(9), pp.3137-3155.
Murase, W., Kubota, A., Ikeda-Araki, A., Terasaki, M., Nakagawa, K., Shizu, R., Yoshinari, K. and Kojima, H., 2023. Effects of perfluorooctanoic acid (PFOA) on gene expression profiles via nuclear receptors in HepaRG cells: Comparative study with in vitro transactivation assays. Toxicology, 494, p.153577.
Rajapaksha, H., Bhatia, H., Wegener, K., Petrovsky, N. and Bruning, J.B., 2017. X-ray crystal structure of rivoglitazone bound to PPARγ and PPAR subtype selectivity of TZDs. Biochimica et Biophysica Acta (BBA)-General Subjects, 1861(8), pp.1981-1991.
Shi, Y., Hon, M. and Evans, R.M., 2002. The peroxisome proliferator-activated receptor δ, an integrator of transcriptional repression and nuclear receptor signaling. Proceedings of the National Academy of Sciences, 99(5), pp.2613-2618.
Sun, X., Xie, Y., Zhang, X., Song, J. and Wu, Y., 2023. Estimation of Per-and Polyfluorinated Alkyl Substance Induction Equivalency Factors for Humpback Dolphins by Transactivation Potencies of Peroxisome Proliferator-Activated Receptors. Environmental Science & Technology, 57(9), pp.3713-3721.
Tahri-Joutey, M., Andreoletti, P., Surapureddi, S., Nasser, B., Cherkaoui-Malki, M. and Latruffe, N., 2021. Mechanisms mediating the regulation of peroxisomal fatty acid beta-oxidation by PPARα. International journal of molecular sciences, 22(16), p.8969.
Takacs, M.L. and Abbott, B.D., 2007. Activation of mouse and human peroxisome proliferator–activated receptors (α, β/δ, γ) by perfluorooctanoic acid and perfluorooctane sulfonate. Toxicological Sciences, 95(1), pp.108-117.
Vanden Heuvel, J.P., Thompson, J.T., Frame, S.R. and Gillies, P.J., 2006. Differential activation of nuclear receptors by perfluorinated fatty acid analogs and natural fatty acids: a comparison of human, mouse, and rat peroxisome proliferator-activated receptor-α,-β, and-γ, liver X receptor-β, and retinoid X receptor-α. Toxicological Sciences, 92(2), pp.476-489.
Wang, Q., Huang, J., Liu, S., Wang, C., Jin, Y., Lai, H. and Tu, W., 2022a. Aberrant hepatic lipid metabolism associated with gut microbiota dysbiosis triggers hepatotoxicity of novel PFOS alternatives in adult zebrafish. Environment International, 166, p.107351.
Wang, P., Liu, D., Yan, S., Cui, J., Liang, Y. and Ren, S., 2022b. Adverse effects of perfluorooctane sulfonate on the liver and relevant mechanisms. Toxics, 10(5), p.265.
Wolf, C.J., Takacs, M.L., Schmid, J.E., Lau, C. and Abbott, B.D., 2008. Activation of mouse and human peroxisome proliferator− activated receptor alpha by perfluoroalkyl acids of different functional groups and chain lengths. Toxicological Sciences, 106(1), pp.162-171.
Yi, S., Chen, P., Yang, L. and Zhu, L., 2019. Probing the hepatotoxicity mechanisms of novel chlorinated polyfluoroalkyl sulfonates to zebrafish larvae: Implication of structural specificity. Environment international, 133, p.105262.